Pathway figure: Scheme of c‐KIT‐ERK1/2‐ELK1 signaling pathway that upregulates CEA expression and promotes CRC
Paper: c‐KIT‐ERK1/2 signaling activated ELK1 and upregulated carcinoembryonic antigen expression to promote colorectal cancer progression. Jian Ma, et al. Cancer Sci. 2021 Feb;112(2):655-667. PMC7894012, Figure 8
Possible Homo sapiens genes, matched automatically to the figure's text: KITLG, KIT, MAP2K1, MAP2K2, MAPK3, MAPK1, ELK1

Caption: Scheme of c‐KIT‐ERK1/2‐ELK1 signaling pathway that upregulates CEA expression and promotes CRC. Upon activation of c‐KIT signaling, downstream ERK1/2 and ELK1 are activated. P‐ELK1 elevates CEA transcription, which promotes CRC cell adhesion, migration, and invasion
